Curated chemical-gene interactions, Comparative Toxicogenomics Database
Organism: Oryctolagus cuniculus

The compound results in decreased activity of protein:
- HCN4 (PMID 19498275)

Compound: Disopyramide (MeSH D004206)
